TCF21 (transcription factor 21)
Signalling relations curated in SPIKE. Organism: Homo sapiens.

Interacts with: LMO4 (Y2H) [PMID 15231748]; APLP1 (IP) [PMID 16169070]